Organism: Mus musculus
Source: Phospho.ELM

Substrates and sites (1):
- Stk11 (serine/threonine kinase 11): T336 PDTKDRWRSMTVVPYLEDLHG; T366 LFDIEDGIIYTQDFTVPGQVL; PMID 11853558

Kinase or kinase group: LKB1 (serine/threonine kinase 11)
